MNXR169891: reaction in the MetaNetX namespace

Reaction: UDP (MNXM1102128) + H(+) (MNXM1) + epitestosterone 17-O-(beta-D-glucuronate) (MNXM511791) = UDP-alpha-D-glucuronate (MNXM1104890) + epitestosterone (MNXM1363893)
Mass and charge balanced.
Compounds:
- UDP (MNXM1102128; chebi:58223), C9H11N2O12P2, charge -3, SMILES O=C1C=CN([C@@H]2O[C@H](COP(=O)([O-])OP(=O)([O-])[O-])[C@@H](O)[C@H]2O)C(=O)N1
- H(+) (MNXM1; mnx:PROTON), H, charge 1, SMILES [H+]
- epitestosterone 17-O-(beta-D-glucuronate) (MNXM511791; chebi:136673), C25H35O8, charge -1, SMILES C[C@]12CC[C@H]3[C@@H](CCC4=CC(=O)CC[C@@]43C)[C@@H]1CC[C@H]2O[C@@H]1O[C@H](C(=O)[O-])[C@@H](O)[C@H](O)[C@H]1O
- UDP-alpha-D-glucuronate (MNXM1104890; chebi:58052), C15H19N2O18P2, charge -3, SMILES O=C1C=CN([C@@H]2O[C@H](COP(=O)([O-])OP(=O)([O-])O[C@H]3O[C@H](C(=O)[O-])[C@@H](O)[C@H](O)[C@H]3O)[C@@H](O)[C@H]2O)C(=O)N1
- epitestosterone (MNXM1363893; chebi:42534), C19H28O2, charge 0, SMILES C[C@]12CC[C@H]3[C@@H](CCC4=CC(=O)CC[C@@]43C)[C@@H]1CC[C@H]2O

The same reaction in each source database:
- Rhea 52568: epitestosterone + UDP-alpha-D-glucuronate = epitestosterone 17-O-(beta-D-glucuronate) + UDP + H(+)
